Organism: Homo sapiens

Receptors in cell-cell communication lists:
GABBR1 (Gamma-aminobutyric acid type B receptor subunit 1): listed by CellPhoneDB v5; Signaling by GABA; ligand-receptor
GABBR2 (Gamma-aminobutyric acid type B receptor subunit 2): listed by CellPhoneDB v5; Signaling by GABA; ligand-receptor
GABRA1+GABRB2: listed by CellPhoneDB v5; Signaling by GABA; ligand-receptor
GABRA1+GABRB2+GABRD: listed by CellPhoneDB v5; Signaling by GABA; ligand-receptor
GABRA1+GABRB2+GABRG2: listed by CellPhoneDB v5; Signaling by GABA; ligand-receptor
GABRA1+GABRB3: listed by CellPhoneDB v5; Signaling by GABA; ligand-receptor
GABRA1+GABRB3+GABRG2: listed by CellPhoneDB v5; Signaling by GABA; ligand-receptor
GABRA2+GABRB3+GABRG2: listed by CellPhoneDB v5; Signaling by GABA; ligand-receptor
GABRA3+GABRB3+GABRE: listed by CellPhoneDB v5; Signaling by GABA; ligand-receptor
GABRA3+GABRB3+GABRG2: listed by CellPhoneDB v5; Signaling by GABA; ligand-receptor
GABRA3+GABRB3+GABRQ: listed by CellPhoneDB v5; Signaling by GABA; ligand-receptor
GABRA4+GABRB2+GABRD: listed by CellPhoneDB v5; Signaling by GABA; ligand-receptor
GABRA4+GABRB3+GABRD: listed by CellPhoneDB v5; Signaling by GABA; ligand-receptor
GABRA4+GABRB3+GABRG2: listed by CellPhoneDB v5; Signaling by GABA; ligand-receptor
GABRA5+GABRB3+GABRG2: listed by CellPhoneDB v5; Signaling by GABA; ligand-receptor
GABRA6+GABRB3+GABRD: listed by CellPhoneDB v5; Signaling by GABA; ligand-receptor
GABRA6+GABRB3+GABRG2: listed by CellPhoneDB v5; Signaling by GABA; ligand-receptor

Ligand: GABA (made or released through SLC6A6+GAD1)